L-lysine biosynthesis via DAP pathway in Staphylococcus aureus (strain MW2)

Class: Amino-acid biosynthesis

Sub-pathway: (S)-tetrahydrodipicolinate from L-aspartate
Step 3 of 4: 4-hydroxy-tetrahydrodipicolinate synthase, gene dapA (MW1283), UniProt Q8NWS5, EC 4.3.3.7
  L-aspartate 4-semialdehyde + pyruvate = (2S,4S)-4-hydroxy-2,3,4,5-tetrahydrodipicolinate + H2O + H(+) [RHEA:34171]
  Location: Cytoplasm
  Evidence for the pathway: by sequence model
Step 4 of 4: 4-hydroxy-tetrahydrodipicolinate reductase, gene dapB (MW1284), UniProt Q8NWS4, EC 1.17.1.8
  (S)-2,3,4,5-tetrahydrodipicolinate + NAD(+) + H2O = (2S,4S)-4-hydroxy-2,3,4,5-tetrahydrodipicolinate + NADH + H(+) [RHEA:35323]
  (S)-2,3,4,5-tetrahydrodipicolinate + NADP(+) + H2O = (2S,4S)-4-hydroxy-2,3,4,5-tetrahydrodipicolinate + NADPH + H(+) [RHEA:35331]
  Location: Cytoplasm
  Evidence for the pathway: by sequence model

Sub-pathway: LL-2,6-diaminopimelate from (S)-tetrahydrodipicolinate (acetylase route)
Step 1 of 3: 2,3,4,5-tetrahydropyridine-2,6-dicarboxylate N-acetyltransferase, gene dapH (MW1285), UniProt Q7A0X6, EC 2.3.1.89
  (S)-2,3,4,5-tetrahydrodipicolinate + acetyl-CoA + H2O = L-2-acetamido-6-oxoheptanedioate + CoA [RHEA:13085]
  Function: Catalyzes the transfer of an acetyl group from acetyl-CoA to tetrahydrodipicolinate.
  Evidence for the pathway: by sequence model

Sub-pathway: LL-2,6-diaminopimelate from (S)-tetrahydrodipicolinate (succinylase route)
Step 3 of 3: Succinyl-diaminopimelate desuccinylase, gene dapE (MW1943), UniProt Q8NVL7, EC 3.5.1.18
  N-succinyl-(2S,6S)-2,6-diaminopimelate + H2O = (2S,6S)-2,6-diaminopimelate + succinate [RHEA:22608]
  Cofactors: Zn(2+), Co(2+)
  Evidence for the pathway: by similarity
